slc31a1 (ZFIN:ZDB-GENE-040415-3)
GO-CAM causal activity model. Organism: Danio rerio.

Annotated activities:
- slc31a1 has copper ion transmembrane transporter activity [sequence similarity: PMID 15019990]
- slc31a1 acts causally upstream of or within response to copper ion [direct assay: PMID 18987288]
- slc31a1 acts causally upstream of or within copper ion transport [sequence similarity: PMID 15019990]
- slc31a1 acts causally upstream of or within cellular response to estrogen stimulus [direct assay: PMID 18618001]
- slc31a1 acts causally upstream of or within hypotonic salinity response [direct assay: PMID 17299134]